C1b-C1c:*-C1d:C1b+C6a-C1b+C6a
KEGG reaction class RC00287 (atom-type changes at the reaction centre, the different atoms and the matched atoms)

Substrate-product pairs:
  Succinate / (2S,3R)-3-Hydroxybutane-1,2,3-tricarboxylate

Reactions:
  (2S,3R)-3-Hydroxybutane-1,2,3-tricarboxylate <=> Pyruvate + Succinate (R00409)

Pathways:
  Propanoate metabolism (rn00640)
  Metabolic pathways (rn01100)
  Microbial metabolism in diverse environments (rn01120)
  Carbon metabolism (rn01200)

Orthologs:
  isocitrate/methylisocitrate lyase [EC:4.1.3.1 4.1.3.30] (K01637)
  methylisocitrate lyase [EC:4.1.3.30] (K03417)
